dihydrofolate reductase (Dihydrofolate reductase, folA, UniProt P0ABQ4)

Organism: Escherichia coli K-12
EC: 1.5.1.3

Reactions catalysed:
Dihydrofolic acid + NADP => Folic acid + NADPH + Hydrogen Ion
Dihydrofolic acid + NADPH + Hydrogen Ion => Tetrahydrofolic acid + NADP
7,8-dihydrofolate monoglutamate + Hydrogen Ion + NADPH => NADP + Tetrahydrofolic acid
Folic acid + 2 NADPH + 2 Hydrogen Ion => Tetrahydrofolic acid + 2 NADP

Function:
Involved in dihydrofolate reductase activity. Key enzyme in folate metabolism. Catalyzes an essential reaction for de novo glycine and purine synthesis, and for DNA precursor synthesis.